EC 3.4.23.34: cathepsin E (BRENDA) (part 1 of 3)
Reaction: similar to cathepsin D, but slightly broader specificity
Class: Hydrolases > Acting on peptide bonds (peptidases) > Aspartic endopeptidases
Synonyms: CatE, Cathepsin D-like acid proteinase, cathepsin D-like aspartic proteinase, cathepsin D-like protease, Cathepsin D-type proteinase, cathepsin E, Cathepsin E-like acid proteinase, CE, CTSE, EMAP, erythrocyte membrane acid proteinase, Erythrocyte membrane aspartic proteinase, gastric mucosa non-pepsin acid proteinase, More, Non-pepsin proteinase, slow moving proteinase, Slow-moving proteinase, SMP

Lapresle, C.; Puizdar, V.; Porchon-Bertolotto, C.; Joukoff, E.; Turk, V. Structural differences between rabbit cathepsin E and cathepsin D (1986), Biol. Chem. Hoppe-Seyler, 367, 523-526.
Organisms: Oryctolagus cuniculus
Source tissue: bone marrow
Subunits: dimer (2-dimensional PAGE, electrofocusing in ampholine gradients followed by SDS-PAGE)
Molecular weight: amino acid composition; compared to cathepsin D
pH optimum: two subunits with pI 4.6 and 4.65
Purification: affinity chromatography

Yamamoto, K.; Ueno, E.; Uemura, H.; Kato, Y. Biochemical and immunochemical similarity between erythrocyte membrane aspartic proteinase and cathepsin E (1987), Biochem. Biophys. Res. Commun., 148, 267-272.
Organisms: Homo sapiens, Rattus norvegicus
Substrates and products: Hemoglobin + H2O -> Hydrolyzed hemoglobin (acid denatured form) [Homo sapiens, Rattus norvegicus]; Hemoglobin + H2O -> Hydrolyzed hemoglobin (bovine) [Homo sapiens, Rattus norvegicus]
Inhibitors (-): pepstatin [Homo sapiens, Rattus norvegicus]
Localisation: membrane (in latent form) [Homo sapiens, Rattus norvegicus]; membrane (on cytoplasmic face of the membrane) [Homo sapiens, Rattus norvegicus]; soluble (active form) [Homo sapiens, Rattus norvegicus]
Source tissue: erythrocyte [Homo sapiens, Rattus norvegicus]; spleen [Rattus norvegicus]
Subunits: dimer (2 * 41000, SDS-PAGE, reducing conditions) [Homo sapiens, Rattus norvegicus]
Molecular weight: 41000 Da (2 * 41000, SDS-PAGE, reducing conditions) [Homo sapiens, Rattus norvegicus]

Yonezawa, S.; Fujii, K.; Maejima, Y.; Tamoto, K.; Mori, Y.; Muto, N. Further studies on rat cathepsin E: subcellular localization and existence of the active subunit form (1988), Arch. Biochem. Biophys., 267, 176-183.
Organisms: Rattus norvegicus
Protein: casein-treated male Wistar
Substrates and products: Hemoglobin + H2O -> Hydrolyzed hemoglobin
Activators (+): or 2-mercaptoethanol; No activation of native enzyme by DTT
Localisation: intracellular (non-lysosomal proteinase); membrane (plasma membrane); subcellular localization; soluble
Source tissue: bone marrow; gastric mucosa; neutrophil (rat); neutrophil (polymorphonuclear leukocytes); stomach
Subunits: dimer (2 * 51000, monomer CE-I, gel filtration, treated with 2-mercaptoethanol); dimer (2 * 43000, SDS-PAGE, reducing conditions)
Molecular weight: 43000 Da (2 * 43000, SDS-PAGE, reducing conditions); 51000 Da (2 * 51000, monomer CE-I, gel filtration, treated with 2-mercaptoethanol); 98000 Da (rat, dimer CE-II, gel filtration)
Temperature optimum: 37 °C (assay at)
Purification: 2 catalytically active forms CE-I and CE-II; gastric enzyme

Jupp, R.A.; Richards, A.D.; Kay, J.; Dunn, B.M.; Wyckoff, J.B.; Samloff, M.; Yamamoto, K. Identification of the aspartic proteinases from human erythrocyte membranes and gastric mucosa (slow-moving proteinase) as catalytically equivalent to cathepsin E (1988), Biochem. J., 254, 895-898.
Organisms: Homo sapiens, Oryctolagus cuniculus, Rattus norvegicus
Substrates and products: Lys-Pro-Ile-Glu-Phe-(4-nitro)Phe-Arg-Leu + H2O -> Lys-Pro-Ile-Glu-Phe + (4-nitro)Phe-Arg-Leu [Homo sapiens, Rattus norvegicus, Oryctolagus cuniculus]; Pro-Pro-Thr-Ile-Phe-(4-nitro)Phe-Arg-Leu + H2O -> Pro-Pro-Thr-Ile-Phe + (4-nitro)Phe-Arg-Leu (synthetic chromogenic peptide) [Homo sapiens, Rattus norvegicus]
Inhibitors (-): (D)-His-Pro-Phe-His-Leu-PSI(CH2-NH)-Leu-Val-Tyr (i.e. H-77, with reduced isostere as replacement of the-CO-NH- of the peptide bond) [Homo sapiens, Rattus norvegicus]; N-tert-Butoxycarbonyl-His-Pro-Phe-His-4-amino-3-hydroxy-6-methylheptanoic acid-Leu-Phe-NH2 [Homo sapiens, Rattus norvegicus]; N-tert-Butoxycarbonyl-His-Pro-Phe-His-Leu-PSI(CHOH-CH2)-Val-Ile-His (i.e. H-261, with reduced isostere as replacement of the -CO-NH- of the peptide bond) [Homo sapiens, Rattus norvegicus]; pepstatin [Homo sapiens, Oryctolagus cuniculus, Rattus norvegicus]; Pro-Thr-Glu-Phe-PSI(CH2-NH)-Nle-Arg-Leu (i.e. H-297, with reduced isostere as replacement of the -CO-NH- of the peptide bond) [Homo sapiens, Rattus norvegicus]; Pro-Thr-Glu-Phe-PSI(CH2-NH)-Phe-Arg-Glu (i.e. H-256, with reduced isostere as replacement of the -CO-NH- of the peptide bond) [Homo sapiens, Rattus norvegicus]; Protein inhibitor from Ascaris lumbricoides (MW 17000) [Homo sapiens, Oryctolagus cuniculus, Rattus norvegicus]
KM: pH-dependence of kinetic constants [Homo sapiens, Rattus norvegicus]
kcat: pH-dependence of kinetic constants [Homo sapiens, Rattus norvegicus]
Source tissue: erythrocyte [Homo sapiens, Rattus norvegicus]; gastric mucosa [Homo sapiens, Rattus norvegicus, Oryctolagus cuniculus]; spleen [Rattus norvegicus]; stomach [Homo sapiens, Rattus norvegicus, Oryctolagus cuniculus]
Subunits: dimer [Oryctolagus cuniculus]; dimer (2 * 42000, about, SDS-PAGE, reducing conditions) [Homo sapiens, Rattus norvegicus]
Molecular weight: 42000 Da (2 * 42000, about, SDS-PAGE, reducing conditions) [Homo sapiens, Rattus norvegicus]
Temperature optimum: 37 °C (assay at) [Homo sapiens, Rattus norvegicus, Oryctolagus cuniculus]
pH stability: 5.8 (75% loss of activity of erythrocyte membrane aspartic proteinase from human erythrocytes, inactivation of slow-moving proteinase from human gastric mucosa and cathepsin E from rat spleen, instable above pH 5.8) [Homo sapiens, Rattus norvegicus]

Wiederanders, B.; Schaper, S.; Kirschke, H. Isolation and some properties of a cathepsin E type proteinase from rat spleen (1989), Biomed. Biochim. Acta, 48, 23-32.
Organisms: Rattus norvegicus
Source tissue: spleen

Azuma, T.; Pals, G.; Mohandas, T.K.; Couvreur, J.M.; Taggert, R.T. Human gastric cathepsin E. Predicted sequence, localization to chromosome 1, and sequence homology with other aspartic proteinases (1989), J. Biol. Chem., 264, 16748-16753.
Organisms: Homo sapiens
Source tissue: gastric adenocarcinoma cell; gastric mucosa; stomach
Post-translational modification: glycoprotein
Subunits: the native enzyme is a dimer that can yield 2 catalytically active subunit molecules of MW 40000-45000 upon exposition to mild reducing conditions
Molecular weight: amino acid sequence
pH stability: resists inactivation upon sequential exposure to acid and alkaline conditions
Thermal stability: 60 °C (1 h, 10% loss of activity)
Cloning: human (gastric adenocarcinoma)

Ueno, E.; Sakai, H.; Kato, Y.; Yamamoto, K. Activation mechanism of erythrocyte cathepsin E. evidence for the occurrence of the membrane-associated active enzyme (1989), J. Biochem., 105, 878-882.
Organisms: Homo sapiens
Substrates and products: Hemoglobin + H2O -> Hydrolyzed hemoglobin (acid denatured form); Membrane proteins + H2O -> ?
Inhibitors (-): iodoaceteic acid, EDTA, phosphoramidon on proteolysis of membrane proteins; no (or little) inhibition; pepstatin
Localisation: membrane (in latent form); membrane (converted to active enzyme in membrane associated form); membrane (on cytoplasmic face of the membrane)
Source tissue: erythrocyte

Thomas, D.J.; Richards, A.D.; Jupp, R.A.; Ueno, E.; Yamamoto, K.; Samloff, I.M.; Dunn, B.M.; Kay, J. Stabilisation of cathepsin E by ATP (1989), FEBS Lett., 243, 145-148.
Organisms: Homo sapiens
Substrates and products: casein + H2O -> hydrolyzed casein; Lys-Pro-Ile-Glu-Phe-(4-nitro)Phe-Arg-Leu + H2O -> Lys-Pro-Ile-Glu-Phe + (4-nitro)Phe-Arg-Leu; Pro-Pro-Thr-Ile-Phe-(4-nitro)Phe-Arg-Leu + H2O -> Pro-Pro-Thr-Ile-Phe + (4-nitro)Phe-Arg-Leu (synthetic chromogenic peptide)
Cofactors: ATP (activation); ATP (maintains enzyme in its active conformation at pH 5 and above); ATP (no activation at low pH-values, e.g. pH 4.5); CTP (activation, maintains enzyme in its active conformation at pH 5 and above)
Metals and ions: no activation by Mg2+ or vanadate
Activators (+): GTP (activation, maintains enzyme in its active conformation at pH 5 and above); or 2-mercaptoethanol
Inhibitors (-): 2-mercaptoethanol, Mg2+ or vanadate
kcat: pH-dependence of kinetic constants; 5 s-1 for Pro-Pro-Thr-Ile-Phe-(4-nitro)Phe-Arg-Leu (value below, with ATP, pH 7); 11 s-1 for Pro-Pro-Thr-Ile-Phe-(4-nitro)Phe-Arg-Leu (with ATP, pH 6.6 and without ATP, pH 5); 16 s-1 for Pro-Pro-Thr-Ile-Phe-(4-nitro)Phe-Arg-Leu (with ATP, pH 6.2); 26 s-1 for Lys-Pro-Ile-Glu-Phe-(4-nitro)Phe-Arg-Leu (without ATP, pH 5.4); 31 s-1 for Pro-Pro-Thr-Ile-Phe-(4-nitro)Phe-Arg-Leu (with ATP, pH 5); 36 s-1 for Pro-Pro-Thr-Ile-Phe-(4-nitro)Phe-Arg-Leu (without ATP, pH 4.5); 39 s-1 for Pro-Pro-Thr-Ile-Phe-(4-nitro)Phe-Arg-Leu (with ATP, pH 4.5 and pH 5.4); 40 s-1 for Pro-Pro-Thr-Ile-Phe-(4-nitro)Phe-Arg-Leu (with ATP, pH 5.8); 47 s-1 for Pro-Pro-Thr-Ile-Phe-(4-nitro)Phe-Arg-Leu (without ATP, pH 5); 54 s-1 for Lys-Pro-Ile-Glu-Phe-(4-nitro)Phe-Arg-Leu (without ATP, pH 5); 56 s-1 for Lys-Pro-Ile-Glu-Phe-(4-nitro)Phe-Arg-Leu (with ATP, pH 5.8); 72 s-1 for Lys-Pro-Ile-Glu-Phe-(4-nitro)Phe-Arg-Leu (with ATP, pH 5.4); 76 s-1 for Lys-Pro-Ile-Glu-Phe-(4-nitro)Phe-Arg-Leu (without ATP, pH 4.5); 77 s-1 for Lys-Pro-Ile-Glu-Phe-(4-nitro)Phe-Arg-Leu (with ATP, pH 4.5 and pH 5)
Source tissue: gastric mucosa; stomach
pH range: 5-7 (active in the presence of ATP); 5.8 (and above, no activity in the absence of ATP)
Temperature optimum: 37 °C (assay at)
Stability: ATP, CTP or GTP stabilizes in the range of pH 5-7.4, not below pH 5, adenosine, sodium triphosphate, ADP, 2,3-diphosphoglycerate do not stabilize

Yonezawa, S.; Takahashi, T.; Ichinose, M.; Miki, K.; Tanaka, J.; Gasa, S. Structural studies of rat cathepsin E: amino-terminal structure and carbohydrate units of mature enzyme (1990), Biochem. Biophys. Res. Commun., 166, 1032-1038.
Organisms: Rattus norvegicus
Source tissue: gastric mucosa; stomach
Post-translational modification: glycoprotein (enzymes: N-glycosylated with high-mannose type oligosaccharide chain)
Molecular weight: amino acid sequence

Athauda, S.B.P.; Matsuzaki, O.; Kageyama, T.; Takahashi, K. Structural evidence for two isozymic forms and the carbohydrate attachment site of human gastric cathepsin E (1990), Biochem. Biophys. Res. Commun., 168, 878-885.
Organisms: Homo sapiens
Source tissue: stomach
Post-translational modification: glycoprotein
Molecular weight: amino acid sequence
Purification: 2 isozymes

Athauda, S.B.P.; Takahashi, T.; Inoue, H.; Ichinose, M.; Takahashi, K. Proteolytic activity and cleavage specificity of cathepsin E at the physiological pH as examined towards the B chain of oxidized insulin (1991), FEBS Lett., 292, 53-56.
Organisms: Homo sapiens
Substrates and products: Lys-Pro-Ile-Glu-Phe-(4-nitro)Phe-Arg-Leu + H2O -> Lys-Pro-Ile-Glu-Phe + (4-nitro)Phe-Arg-Leu (pH 7.4); Lys-Pro-Ile-Glu-Phe-(4-nitro)Phe-Arg-Leu + H2O -> Lys-Pro-Ile-Glu-Phe + (4-nitro)Phe-Arg-Leu (no activation by ATP); Oxidized insulin B-chain + H2O -> Hydrolyzed oxidized insulin B-chain (no activation by ATP); Oxidized insulin B-chain + H2O -> Hydrolyzed oxidized insulin B-chain (cleavage specificity changes significantly with pH, e.g. cleaves Glu13-Ala14 only at pH 7.4)
Cofactors: ATP (no activation at pH 7.4)
Inhibitors (-): 1,10-phenanthroline, diprotin A, antipain, amastatin, L-trans-epoxysuccinyl-leucylamido-(4-guanidino)-butane (i.e. E-64, at pH 7.4); inhibition by PMSF, diisopropyl fluorophosphate, leupeptin; pepstatin (as substrate, incubation at pH 7.4 restores; at pH 3 and 5.5, not at pH 7.4)
Source tissue: stomach
pH optimum: 3 (approximate value)
Temperature optimum: 37 °C (assay at)

Athauda, S.B.P.; Takahashi, T.; Kageyama, T.; Takahashi, K. Autocatalytic processing of procathepsin E to cathepsin E and their structural differences (1991), Biochem. Biophys. Res. Commun., 175, 152-158.
Organisms: Homo sapiens
Source tissue: gastric mucosa; stomach
Subunits: dimer (2 * 38000, SDS-PAGE, reducing conditions)
Molecular weight: amino acid sequence; 38000 Da (2 * 38000, SDS-PAGE, reducing conditions); 76000 Da (human, SDS-PAGE, non-reducing conditions)

Kageyama, T.; Ichinose, M.; Tsukada, S.; Miki, K.; Kurokawa, K.; Koiwai, O.; Tanji, M.; Yakabe, E.; Athauda, S.B.P.; Takahashi, K. Gastric procathepsin E and progastricsin from guinea pig. Purification, molecular cloning of cDNAs, and characterization of enzymatic properties, with special reference to procathepsin E (1992), J. Biol. Chem., 267, 16450-16459.
Organisms: Cavia porcellus
Substrates and products: Bovine serum albumin + H2O -> Hydrolyzed bovine serum albumin (pH 5, at 3.6% (dimeric enzyme) or 4.1% (monomeric enzyme) the rate of hemoglobin hydrolysis); casein + H2O -> hydrolyzed casein (pH 5, at 9.1% (dimeric enzyme) or 8.9% (monomeric enzyme) the rate of hemoglobin hydrolysis); Cytochrome c + H2O -> Hydrolyzed cytochrome c (pH 5, at 2.5% (dimeric enzyme) or 2.3% (monomeric enzyme) the rate of hemoglobin hydrolysis); Egg albumin + H2O -> Hydrolyzed egg albumin (pH 5, at 1% (dimeric enzyme) or 1.1% (monomeric enzyme) the rate of hemoglobin hydrolysis); Hemoglobin + H2O -> Hydrolyzed hemoglobin (preferred substrate); Hemoglobin + H2O -> Hydrolyzed hemoglobin (at pH 2 the two catalytically active subunits have the same activity vs. hemoglobin, but at pH 5 they have a slightly higher activity than the enzyme dimer); Human gamma-globulin + H2O -> Hydrolyzed human gamma-globulin (pH 5, at 0.5% (dimeric enzyme) or 0.6% (monomeric enzyme) the rate of hemoglobin hydrolysis)
Inhibitors (-): pepstatin
Source tissue: gastric mucosa; stomach
Post-translational modification: glycoprotein (4% w/w content of proenzyme)
Subunits: dimer (procathepsin E, SDS-PAGE, reducing conditions); dimer (2 * 39000, SDS-PAGE, reducing conditions); dimer (2 * 40086, procathepsin E, deduced from nucleotide sequence); interconversion between dimeric and monomeric form of enzyme and proenzyme is reversible and regulated by low concentrations of reducing agents; dimeric form is maintained throughout activation of procathepsin E to cathepsin E
Molecular weight: 39000 Da (2 * 39000, SDS-PAGE, reducing conditions); 40086 Da (2 * 40086, procathepsin E, deduced from nucleotide sequence); 80000 Da (guinea pig, procathepsin E, gel filtration, SDS-PAGE, non-reducing conditions)
pH optimum: 2.5 (approximate value, hemoglobin as substrate)
pH range: 1-4 (83% of maximal activity at pH 1 and 55% of maximal activity at pH 4, hemoglobin as substrate)
pH stability: dimer is stable at weakly alkaline pH while monomer rapidly loses activity above pH 7; 4 (2 h at 28°C, 60-65% loss of activity); 5 (2 h at 28°C, 45% (dimer) and 55% (monomer) loss of activity); 6 (2 h at 28°C, 20% loss of activity); 7 (2 h at 28°C, stable (dimer), 10% loss of activity (monomer)); 7.5 (2 h at 28°C, 50% loss of monomeric enzyme activity); 8 (2 h at 28°C, 10% (dimer) and 70% (monomer) loss of activity); 8.8 (2 h at 28°C, 20% (dimer) and 95% (monomer) loss of activity)
Thermal stability: 28 °C (2 h, enzyme dimer: 60% loss of activity at pH 4, 45% at pH 5, 20% at pH 6 and pH 8.8, stable at pH 7, 10% loss of activity at pH 8, enzyme monomer: 65% loss of activity at pH 4, 55% at pH 5, 20% at pH 6, 10% at pH 7, 50% at pH 7.5, 70% at pH 8 and 95% at pH 8.8); 37 °C (6 h at pH 6-7.4, rather stable)
Cloning: guinea pig; procathepsin E

Robinson, P.S.; Lees, W.E.; Kay, J.; Cook, N.D. Kinetic parameters for the generation of endothelins-1,-2 and -3 by human cathepsin E (1992), Biochem. J., 284, 407-409.
Organisms: Homo sapiens
Substrates and products: big ET-1 + H2O -> ?; Human endothelin precursor big ET-1 + H2O -> Human endothelin precursor ET-1 + respective C-terminal fragment (cleavage site: Trp-Val); Human endothelin precursor big ET-2 + H2O -> Human endothelin precursor ET-2 + respective C-terminal fragment (cleavage site: Trp-Val); Human endothelin precursor big ET-3 + H2O -> Huamn endothelin precursor ET-3 + respective C-terminal fragment (cleavage site: Trp-Ile); no hydrolysis of synthetic peptides corresponding to residues His16-His27 and His16-Ser38 in the big ET-1 sequence
Inhibitors (-): (D)-His-Pro-Phe-His-Leu-PSI(CH2-NH)-Leu-Val-Tyr (i.e. H-77, with reduced isostere as replacement of the-CO-NH- of the peptide bond)
KM: 0.008 mM for big ET-2; 0.009 mM for big ET-1; 0.02 mM for big ET-3
kcat: 0.1 s-1 for big ET-2; 0.13 s-1 for big ET-1; 0.14 s-1 for big ET-3
pH optimum: 3.3 (big ET-3 as substrate); 3.5-4.4 (plateau, big ET-1 and 2 as substrates)
Temperature optimum: 37 °C (assay at)

Kageyama, T.; Ichinose, M.; Miki, K.; Moriyama, A.; Yonezawa, S.; Tanji, M.; Athauda, S.B.P.; Takahashi, K. Isolation, characterization, and structure of procathepsin E and cathepsin E from the gastric mucosa of guinea pig (1995), Adv. Exp. Med. Biol., 362, 211-221.
Organisms: Cavia porcellus
Source tissue: gastric mucosa; stomach
Cloning: guinea pig; procathepsin E
Purification: as procathepsin E

Kiselev, A.F.; Gul'nik, S.V.; Tarasova, N.I. Human stomach cathepsin E action on human immunoglobulins (1991), Adv. Exp. Med. Biol., 306, 369-371.
Organisms: Homo sapiens
Substrates and products: Immunoglobulin + H2O -> ? (least active gastric protease for this substrate); milk-clotting activity is twice as high as that of pepsinogen and gastricin
KM: kinetic parameters of peptide hydrolysis of cathepsin E and pepsin
Subunits: native cathepsin E is a dimer consisting of 2 identical catalytically active subunits

Takeda-Ezaki, M.; Yamamoto, K. Isolation and biochemical characterization of procathepsin E from human erythrocyte membranes (1993), Arch. Biochem. Biophys., 304, 352-358.
Organisms: Homo sapiens
Substrates and products: casein + H2O -> hydrolyzed casein (at pH 5.5); Hemoglobin + H2O -> Hydrolyzed hemoglobin; Lys-Pro-Ile-Glu-Phe-(4-nitro)Phe-Arg-Leu + H2O -> Lys-Pro-Ile-Glu-Phe + (4-nitro)Phe-Arg-Leu; Pro-Pro-Thr-Ile-Phe-(4-nitro)Phe-Arg-Leu + H2O -> Pro-Pro-Thr-Ile-Phe + (4-nitro)Phe-Arg-Leu (synthetic chromogenic peptide)
Cofactors: ATP (activation); ATP (hemoglobin as substrate); ATP (6.25 mM); ATP (no activation of casein hydrolysis at pH 5.5)
Activators (+): the catalytically inactive proenzyme procathepsin E is rapidly converted to the active enzyme cathepsin E after brief treatment at pH 4 by autoproteolytic cleavage at Met36-Ile37 and Phe39-Thr40 to form two mature isozymic forms
Inhibitors (-): N-tert-Butoxycarbonyl-His-Pro-Phe-His-4-amino-3-hydroxy-6-methylheptanoic acid-Leu-Phe-NH2 (i.e. L-363,564, hemoglobin as substrate); Pro-Thr-Glu-Phe-PSI(CH2-NH)-Nle-Arg-Leu (hemoglobin as substrate)
KM: apparent Km-values of hemoglobin hydrolysis; 0.04 mM for Lys-Pro-Ile-Glu-Phe-(4-nitro)Phe-Arg-Leu (Lys-Pro-Ile-Glu-Phe-(4-nitro)Phe-Arg-Leu); 0.13 mM for Pro-Pro-Thr-Ile-Phe-(4-nitro)Phe-Arg-Leu
Localisation: intracellular (non-lysosomal proteinase); membrane; soluble (activation by solubilization from membrane)
Post-translational modification: glycoprotein (enzymes: N-glycosylated with high-mannose type oligosaccharide chain); glycoprotein (rat spleen enzyme); glycoprotein (human and rat erythrocyte enzyme: endo-beta-N-acetylglucosaminidase H-resistant complex or hybrid-type oligosaccharide chain)
Subunits: dimer (SDS-PAGE, reducing conditions)
Molecular weight: 82000 Da (human, SDS-PAGE, non-reducing conditions); 90000 Da (human); 90000 Da (procathepsin E, SDS-PAGE, non-reducing conditions)
Temperature optimum: 40 °C (assay at)
Purification: immunoaffinity chromatography

Athauda, S.B.P.; Arakawa, H.; Nishigai, M.; Takahashi, T.; Takahashi, K. Inhibition of cathepsin E by alpha 2-macroglobulin and the resulting structural changes in the inhibitor (1993), J. Biochem., 113, 526-530.
Organisms: Homo sapiens
Substrates and products: Oxidized insulin B-chain + H2O -> Hydrolyzed oxidized insulin B-chain; Reduced and carboxymethylated bovine pancreatic ribonuclease A + H2O -> Hydrolyzed bovine pancreatic RCm ribonuclease A
Inhibitors (-): alpha2-Macroglobulin (at pH 5.5, RNAse as substrate, at a molar ratio of enzyme/inhibitor of 0.5:1 to 2:1, above a ratio of 2:1 the excess enzyme is not inhibited, structural changes in alpha2-macroglobulin upon complex formation, no inhibition with oxidized insulin B-chain as substrate)
Source tissue: gastric mucosa; stomach

Tsukuba, T.; Hori, H.; Azuma, T.; Takahashi, T.; Taggart, R.T.; Akamine, A.; Ezaki, M.; Nakanishi, H.; Sakai, H.; Yamamoto, K. Isolation and characterization of recombinant human cathepsin E expressed in Chinese hamster ovary cells (1993), J. Biol. Chem., 268, 7276-7282.
Organisms: Homo sapiens
Substrates and products: Hemoglobin + H2O -> Hydrolyzed hemoglobin; Lys-Pro-Ile-Glu-Phe-(4-nitro)Phe-Arg-Leu + H2O -> Lys-Pro-Ile-Glu-Phe + (4-nitro)Phe-Arg-Leu; Pro-Pro-Thr-Ile-Phe-(4-nitro)Phe-Arg-Leu + H2O -> Pro-Pro-Thr-Ile-Phe + (4-nitro)Phe-Arg-Leu
Inhibitors (-): pepstatin (hemoglobin)
KM: apparent Km-values of hemoglobin hydrolysis; 0.06 mM for Lys-Pro-Ile-Glu-Phe-(4-nitro)Phe-Arg-Leu; 0.08 mM for Pro-Pro-Thr-Ile-Phe-(4-nitro)Phe-Arg-Leu; 0.09-0.4 mM for Lys-Pro-Ile-Glu-Phe-(4-nitro)Phe-Arg-Leu (recombinant enzyme forms); 0.1-0.11 mM for Pro-Pro-Thr-Ile-Phe-(4-nitro)Phe-Arg-Leu (recombinant enzyme form)
Localisation: cytoplasm (recombinant enzyme); endoplasmic reticulum (recombinant enzyme); immunocytochemical localization of recombinant enzyme in transfected cells; soluble; vacuole (recombinant enzyme)
Post-translational modification: glycoprotein (enzymes: N-glycosylated with high-mannose type oligosaccharide chain); glycoprotein (human recombinant enzyme)
Molecular weight: 82000 Da (human, SDS-PAGE, non-reducing conditions)
pH optimum: no difference with respect to pH-dependence of hydrolysis between recombinant and native enzyme
Temperature optimum: 40 °C (assay at)
Thermal stability: no difference in thermostability between recombinant and native enzyme forms
Cloning: expressed in Chinese hamster ovary cells; human; procathepsin E
Purification: recombinant from heterologous Chinese hamster ovary cells (3 forms: cytosolic s-CE and vacuolar v-CE-1 and 2)

Hill, J.; Montgomery, D.S.; Kay, J. Human cathepsin E produced in E. coli (1993), FEBS Lett., 326, 101-104.
Organisms: Homo sapiens
Substrates and products: Hemoglobin + H2O -> Hydrolyzed hemoglobin; Lys-Pro-Ile-Glu-Phe-(4-nitro)Phe-Arg-Leu + H2O -> Lys-Pro-Ile-Glu-Phe + (4-nitro)Phe-Arg-Leu; Pro-Pro-Thr-Ile-Phe-(4-nitro)Phe-Arg-Leu + H2O -> Pro-Pro-Thr-Ile-Phe + (4-nitro)Phe-Arg-Leu
Inhibitors (-): (D)-His-Pro-Phe-His-Leu-PSI(CH2-NH)-Leu-Val-Tyr (i.e. H-77, with reduced isostere as replacement of the-CO-NH- of the peptide bond); pepstatin; Protein inhibitor from Ascaris lumbricoides (MW 17000)
KM: 0.065 mM for Pro-Pro-Thr-Ile-Phe-(4-nitro)Phe-Arg-Leu
kcat: 115 s-1 for Lys-Pro-Ile-Glu-Phe-(4-nitro)Phe-Arg-Leu; 132 s-1 for Pro-Pro-Thr-Ile-Phe-(4-nitro)Phe-Arg-Leu
Localisation: inclusion body (recombinant enzyme in Escherichia coli)
Source tissue: gastric adenocarcinoma cell
Subunits: dimer (recombinant enzyme, SDS-PAGE, reducing conditions)
Molecular weight: 76000 Da (human, recombinant enzyme, SDS-PAGE, non-reducing conditions)
Temperature optimum: 37 °C (assay at)
Cloning: expressed in Escherichia coli BL21(DE3)pLysS; human

Inokuchi, T.; Kobayashi, K.; Horiuchi, S. Purification and characterization of cathepsin E type acid proteinase from gastric mucosa of bullfrog, Rana catesbeiana (1994), J. Biochem., 115, 76-81.
Organisms: Lithobates catesbeianus
Substrates and products: Bovine gamma-globulin + H2O pH 2.5, at 2.3% the rate of hemoglobin hydrolysis; products: Hydrolyzed bovine gamma-globulin; Bovine serum albumin + H2O pH 2.5 at 14% the rate of hemoglobin hydrolysis; products: Hydrolyzed bovine serum albumin; casein + H2O at 2.3% the rate of hemoglobin hydrolysis; products: hydrolyzed casein; Hemoglobin + H2O preferred substrate; products: Hydrolyzed hemoglobin
Inhibitors (-): pepstatin
Source tissue: gastric mucosa; stomach
Subunits: dimer SDS-PAGE, reducing conditions; dimer 2 * 45000, procathepsin E, SDS-PAGE, reducing conditions
Molecular weight: amino acid composition; procathepsin E of human or guinea pig, frog pepsinogen or procathepsin D of rat and human; 45000 2 * 45000, procathepsin E, SDS-PAGE, reducing conditions; 88000 Rana catesbeiana, gel filtration; 90000 procathepsin E, SDS-PAGE, non-reducing conditions; 90000 Rana catesbeiana
Organism: bull frog
Specific activity (µmol/min/mg): additional information
pH Optimum: 2 3.5 hemoglobin as substrate
pH Range: 1.6 3.9 half-maximal activity at pH 1.6 and 3.9, hemoglobin as substrate

Kageyama, T. Procathepsin E and cathepsin E (1995), Methods Enzymol., 248, 120-136.
Organisms: Cavia porcellus, Homo sapiens, Oryctolagus cuniculus, Rattus norvegicus
Substrates and products: Acetyl-substance P + H2O -> ? [Cavia porcellus]; Acetyl-substance P(2-11) + H2O -> ? [Cavia porcellus]; Acetyl-substance P(3-11) + H2O -> ? [Cavia porcellus]; acidic fibroblast growth factor + H2O -> ? [Cavia porcellus]; Acidic fibroblast growth factor fragment 102-111 + H2O -> His-Ala-Glu-Lys-His-Trp-Phe + Val-Gly-Leu (i.e. His-Ala-Glu-Lys-His-Trp-Phe-Val-Gly-Leu or acidic FGF 102-111) [Cavia porcellus, Oryctolagus cuniculus]; Arg-modified substance P + H2O -> ? [Cavia porcellus]; Basic fibroblast growth factor fragment 106-120 + H2O -> ? (i.e. Tyr-Arg-Ser-Arg-Lys-Tyr-Ser-Ser-Trp-Tyr-Val-Ala-Leu-Lys-Arg or basic FGF 106-120, major cleavage site: Tyr-Val, minor site: Trp-Tyr) [Cavia porcellus, Oryctolagus cuniculus]; big ET-1 + H2O -> ? [Cavia porcellus, Homo sapiens]; Bovine gamma-globulin + H2O -> Hydrolyzed bovine gamma-globulin [Cavia porcellus, Rattus norvegicus]; Bovine serum albumin + H2O -> Hydrolyzed bovine serum albumin [Cavia porcellus, Homo sapiens, Rattus norvegicus]; casein + H2O -> hydrolyzed casein [Cavia porcellus, Homo sapiens, Rattus norvegicus]; Cholecystokinin 8 + H2O -> Asp-Tyr-Met-Gly-Trp + Met-Asp-Phe-NH2 (i.e. Asp-Tyr-Met-Gly-Trp-Met-Asp-Phe-NH2, cleavage site: Trp-Met) [Cavia porcellus, Oryctolagus cuniculus]; dynorphin A + H2O -> hydrolyzed dynorphin A (cleavage site: Phe4-Leu5) [Cavia porcellus, Oryctolagus cuniculus]; Egg albumin + H2O -> Hydrolyzed egg albumin (i.e. ovalbumin) [Cavia porcellus]; Eledoisin + H2O -> Pyro-Glu-Pro-Ser-Lys-Asp-Ala-Phe + Ile-Gly-Leu-Met-NH2 (i.e. pyro-Glu-Pro-Ser-Lys-Asp-Ala-Phe-Ile-Gly-Leu-Met-NH2, cleavage site: Phe-Ile) [Cavia porcellus, Oryctolagus cuniculus]; Hemoglobin + H2O -> Hydrolyzed hemoglobin [Cavia porcellus, Homo sapiens, Rattus norvegicus]; Human beta-endorphin + H2O -> Hydrolyzed human beta-endorphin (major cleavage site: Leu17-Phe18, minor site: Thr16-Leu17) [Cavia porcellus, Oryctolagus cuniculus]; Human endothelin precursor big ET-1 + H2O -> Human endothelin precursor ET-1 + respective C-terminal fragment (cleavage site: Trp-Val) [Cavia porcellus, Homo sapiens, Oryctolagus cuniculus]; Human renin substrate + H2O -> Asp-Arg-Val-Tyr-Ile-His-Pro-Phe-His-Leu + Val-Ile-His (i.e. angiotensinogen fragment 1-13 or Asp-Arg-Val-Tyr-Ile-His-Pro-Phe-His-Leu-Val-Ile-His, cleavage site: Leu-Val) [Cavia porcellus, Oryctolagus cuniculus]; Kassinin + H2O -> Asp-Val-Pro-Lys-Ser-Asp-Gln-Phe + Val-Gly-Leu-Met-NH2 (i.e. Asp-Val-Pro-Lys-Ser-Asp-Gln-Phe-Val-Gly-Leu-Met-NH2, cleavage site: Phe-Val) [Cavia porcellus, Oryctolagus cuniculus]; Lys-Pro-Ala-Glu-Phe-(4-nitro)Phe-Arg-Leu + H2O -> Lys-Pro-Ala-Glu-Phe + (4-nitro)Phe-Arg-Leu [Cavia porcellus]; Lys-Pro-Ile-Glu-Phe-(4-nitro)Phe-Arg-Leu + H2O -> Lys-Pro-Ile-Glu-Phe + (4-nitro)Phe-Arg-Leu (synthetic chromogenic peptide, less suitable peptide substrate than substance P or other tachykinins) [Cavia porcellus, Homo sapiens, Rattus norvegicus, Oryctolagus cuniculus]; Neurokinin A + H2O -> His-Lys-Thr-Asp-Ser-Phe + Val-Gly-Leu-Met-NH2 (i.e. His-Lys-Thr-Asp-Ser-Phe-Val-Gly-Leu-Met-NH2, cleavage site: Phe-Val) [Cavia porcellus, Oryctolagus cuniculus]; Oxidized insulin B-chain + H2O -> Hydrolyzed oxidized insulin B-chain (cleavage sites) [Cavia porcellus, Homo sapiens, Rattus norvegicus, Oryctolagus cuniculus]; Porcine renin substrate + H2O -> Acetyl-Asp-Arg-Val-Tyr-Ile-His-Pro-Phe-His-Leu + Leu-Val-Tyr-Ser (i.e. angiotensinogen fragment 1-14 acetate salt or acetyl-Asp-Arg-Val-Tyr-Ile-His-Pro-Phe-His-Leu-Leu-Val-Tyr-Ser, cleavage site: Leu-Leu) [Cavia porcellus, Oryctolagus cuniculus]; Pro-Pro-Thr-Ile-Phe-(4-nitro)Phe-Arg-Leu + H2O -> Pro-Pro-Thr-Ile-Phe + (4-nitro)Phe-Arg-Leu [Cavia porcellus, Homo sapiens]; Pro-Thr-Glu-Phe-(4-nitro)Phe-Arg-Leu + H2O -> Pro-Thr-Glu-Phe + (4-nitro)Phe-Arg-Leu [Cavia porcellus]; renin + H2O -> ? [Cavia porcellus]; Substance P + H2O -> Arg-Pro-Lys-Pro-Gln-Gln-Phe + Phe-Gly-Leu-Met-NH2 (i.e. Arg-Pro-Lys-Pro-Gln-Gln-Phe-Phe-Gly-Leu-Met-NH2, best peptide substrate, cleavage site: Phe-Phe) [Cavia porcellus, Homo sapiens, Rattus norvegicus, Oryctolagus cuniculus]
Substrates and products: Substance P(1-9) + H2O -> ? [Cavia porcellus]; Substance P(2-11) + H2O -> ? [Cavia porcellus]; Substance P(3-11) + H2O -> ? [Cavia porcellus]; Substance P(4-11) + H2O -> ? [Cavia porcellus]; Tachykinins + H2O -> ? [Cavia porcellus, Homo sapiens, Rattus norvegicus, Oryctolagus cuniculus]; [His10]-substance P + H2O -> ? [Cavia porcellus]; [Tyr8]-substance P + H2O -> ? [Cavia porcellus]
Cofactors: ATP (at weakly acidic and neutral pH) [Cavia porcellus, Homo sapiens, Rattus norvegicus, Oryctolagus cuniculus]
Inhibitors (-): 1,2-epoxy-3-(p-nitrophenoxy)propane (ir) [Cavia porcellus, Homo sapiens, Oryctolagus cuniculus, Rattus norvegicus]; Diazoacetyl-DL-norleucine methyl ester (ir) [Cavia porcellus, Homo sapiens, Oryctolagus cuniculus, Rattus norvegicus]; pepstatin [Cavia porcellus, Homo sapiens, Oryctolagus cuniculus, Rattus norvegicus]; Protein inhibitor from Ascaris lumbricoides (MW 17000) [Cavia porcellus, Homo sapiens, Oryctolagus cuniculus, Rattus norvegicus]; Tripeptide analogs [Cavia porcellus, Homo sapiens, Oryctolagus cuniculus, Rattus norvegicus]
KM: 0.0023 mM for Substance P (Arg-modified, pH 5) [Cavia porcellus]; 0.0034 mM for renin (porcine substrate, pH 5) [Cavia porcellus]; 0.0039 mM for Substance P (pH 5) [Cavia porcellus]; 0.0059 mM for Eledoisin (pH 5) [Cavia porcellus]; 0.0071 mM for [Tyr8]-substance P (pH 5) [Cavia porcellus]; 0.009 mM for big ET-1 [Homo sapiens]; 0.009 mM for big ET-1 (pH 4.3) [Cavia porcellus]; 0.0093 mM for Acetyl-substance P (pH 5) [Cavia porcellus]; 0.011 mM for [His10]-substance P (pH 5) [Cavia porcellus]; 0.024 mM for Substance P(4-11) (pH 5) [Cavia porcellus]; 0.025 mM for Neurokinin A (pH 5) [Cavia porcellus]; 0.03 mM for Pro-Pro-Thr-Ile-Phe-(4-nitro)Phe-Arg-Leu (pH 3.5) [Cavia porcellus]; 0.042 mM for Substance P(2-11) (pH 5) [Cavia porcellus]; 0.07 mM for Lys-Pro-Ile-Glu-Phe-(4-nitro)Phe-Arg-Leu (pH 3.5) [Cavia porcellus]; 0.083 mM for Acetyl-substance P(2-11) (pH 5) [Cavia porcellus]; 0.143 mM for acidic fibroblast growth factor (pH 5) [Cavia porcellus]; 0.145 mM for Pro-Thr-Glu-Phe-(4-nitro)Phe-Arg-Leu (pH 3.1) [Cavia porcellus]; 0.16 mM for Lys-Pro-Ala-Glu-Phe-(4-nitro)Phe-Arg-Leu (pH 3.1) [Cavia porcellus]; 0.4 mM for Acetyl-substance P(3-11) [Cavia porcellus]; 0.5 mM for Substance P(1-9) (value above) [Cavia porcellus]; 0.66 mM for Substance P(3-11) [Cavia porcellus]
kcat: 0.13 s-1 for big ET-1 [Homo sapiens]; 0.13 s-1 for big ET-1 (pH 4.3) [Cavia porcellus]; 0.74 s-1 for Substance P(4-11) (pH 5) [Cavia porcellus]; 10 s-1 for Eledoisin (pH 5) [Cavia porcellus]; 13 s-1 for Porcine renin substrate (pH 5) [Cavia porcellus]; 18 s-1 for acidic fibroblast growth factor (pH 5) [Cavia porcellus]; 19 s-1 for Acetyl-substance P(2-11) (pH 5) [Cavia porcellus]; 22 s-1 for Substance P(2-11) (pH 5) [Cavia porcellus]; 23 s-1 for [His10]-substance P (pH 5) [Cavia porcellus]; 26 s-1 for Acetyl-substance P (pH 5) [Cavia porcellus]; 27 s-1 for Pro-Thr-Glu-Phe-(4-nitro)Phe-Arg-Leu (pH 3.1) [Cavia porcellus]; 40 s-1 for Pro-Pro-Thr-Ile-Phe-(4-nitro)Phe-Arg-Leu [Homo sapiens]; 40 s-1 for [Tyr8]-substance P (pH 5) [Cavia porcellus]; 40 s-1 for Pro-Pro-Thr-Ile-Phe-(4-nitro)Phe-Arg-Leu ([Tyr8]-substance P, pH 5) [Cavia porcellus]; 42 s-1 for Neurokinin A (pH 5) [Cavia porcellus]; 47 s-1 for Pro-Pro-Thr-Ile-Phe-(4-nitro)Phe-Arg-Leu [Homo sapiens]; 47 s-1 for Pro-Pro-Thr-Ile-Phe-(4-nitro)Phe-Arg-Leu (substance P) [Cavia porcellus]; 58 s-1 for Acetyl-substance P(3-11) (pH 5) [Cavia porcellus]; 64 s-1 for Arg-modified substance P (pH 5) [Cavia porcellus]; 70 s-1 for Substance P(3-11) (pH 5) [Cavia porcellus]; 75 s-1 for Pro-Pro-Thr-Ile-Phe-(4-nitro)Phe-Arg-Leu (pH 3.5) [Cavia porcellus]; 135 s-1 for Lys-Pro-Ala-Glu-Phe-(4-nitro)Phe-Arg-Leu (pH 3.1) [Cavia porcellus]; 170 s-1 for Lys-Pro-Ile-Glu-Phe-(4-nitro)Phe-Arg-Leu (pH 3.5) [Cavia porcellus]
Specific activity: 2.2 µmol/min/mg (hemoglobin as substrate, calculated on the basis of leucine equivalents released) [Cavia porcellus]
Localisation: cytosol [Cavia porcellus, Homo sapiens, Rattus norvegicus, Oryctolagus cuniculus]; membrane [Cavia porcellus, Homo sapiens, Rattus norvegicus, Oryctolagus cuniculus]; soluble [Cavia porcellus, Homo sapiens, Rattus norvegicus, Oryctolagus cuniculus]
Source tissue: blood [Cavia porcellus, Homo sapiens, Rattus norvegicus, Oryctolagus cuniculus]; colon [Cavia porcellus, Homo sapiens, Rattus norvegicus, Oryctolagus cuniculus]; erythrocyte [Homo sapiens, Rattus norvegicus]; gastric mucosa [Cavia porcellus, Homo sapiens, Rattus norvegicus, Oryctolagus cuniculus]; liver (fetus) [Cavia porcellus, Homo sapiens, Rattus norvegicus, Oryctolagus cuniculus]; tissue distribution [Cavia porcellus, Homo sapiens, Rattus norvegicus, Oryctolagus cuniculus]; neutrophil (rat) [Rattus norvegicus]; neutrophil (not human) [Homo sapiens]; ovarian cancer cell [Cavia porcellus, Homo sapiens, Rattus norvegicus, Oryctolagus cuniculus]; ovary (mucinous tumors) [Cavia porcellus, Homo sapiens, Rattus norvegicus, Oryctolagus cuniculus]; spleen [Rattus norvegicus]; stomach [Cavia porcellus, Homo sapiens, Rattus norvegicus, Oryctolagus cuniculus]; thymus [Cavia porcellus, Homo sapiens, Rattus norvegicus, Oryctolagus cuniculus]; urinary bladder [Cavia porcellus, Homo sapiens, Rattus norvegicus, Oryctolagus cuniculus]
Post-translational modification: glycoprotein [Homo sapiens, Rattus norvegicus, Oryctolagus cuniculus]; glycoprotein (carbohydrates account for 3-4% of total molecular mass) [Cavia porcellus]
Subunits: dimer [Homo sapiens, Rattus norvegicus, Oryctolagus cuniculus]; dimer (SDS-PAGE, reducing conditions) [Cavia porcellus]; dimer (procathepsin E, SDS-PAGE, reducing conditions) [Cavia porcellus]; dimer (2 * 39000, SDS-PAGE, reducing conditions) [Cavia porcellus]
Molecular weight: amino acid composition and sequence of procathepsin E from rabbit, guinea pig and human [Cavia porcellus, Homo sapiens, Rattus norvegicus, Oryctolagus cuniculus]; 39000 Da (2 * 39000, SDS-PAGE, reducing conditions) [Cavia porcellus]; 76000 Da (guinea pig, SDS-PAGE, non-reducing conditions) [Cavia porcellus, Homo sapiens]; 82000 Da (guinea pig, procathepsin E, SDS-PAGE, non-reducing conditions) [Cavia porcellus, Homo sapiens]
Temperature optimum: 37 °C (assay at) [Cavia porcellus, Homo sapiens, Rattus norvegicus, Oryctolagus cuniculus]
pH stability: monomeric cathepsin E is much less stable in weakly alkaline solution than dimeric form [Cavia porcellus, Homo sapiens, Rattus norvegicus, Oryctolagus cuniculus]
Storage: -20°C, procathepsin E, in neutral or weakly alkaline solution with 50% glycerol, several months, cathepsin E is stable under the same conditions provided the pH-value of the storage solution is kept around pH 5.5 [Cavia porcellus]; 4°C, procathepsin E, stable in saturated solution of ammonium sulfate adjusted to neutral or weakly alkaline pH, cathepsin E is stable under the same conditions provided the pH-value of the storage solution is kept around pH 5.5 [Cavia porcellus]
Cloning: guinea pig [Cavia porcellus, Homo sapiens, Rattus norvegicus, Oryctolagus cuniculus]; human [Cavia porcellus, Homo sapiens, Rattus norvegicus, Oryctolagus cuniculus]; rabbit [Cavia porcellus, Homo sapiens, Rattus norvegicus, Oryctolagus cuniculus]
Purification: as procathepsin E [Cavia porcellus]
Names used: current names and systematic [Cavia porcellus, Homo sapiens, Rattus norvegicus, Oryctolagus cuniculus]